GATA2: innate immunity interactions
Curated in InnateDB. Organism: Homo sapiens.

- CCR3 interacts with GATA2 (physical association; CCR3 dna). chromatin immunoprecipitation assay, T cell, T-lymphocyte cell line, PMID 23636060
- GATA1 interacts with GATA2 (physical association; GATA2 dna). chromatin immunoprecipitation assay, lymphocyte, chronic myeloid leukemia cell line, PMID 28216155
- GATA2 interacts with FCER1A (physical association). chromatin immunoprecipitation assay, mast cell, leukemia cell line, PMID 24639354
- GATA2 interacts with FCER1A (physical association; FCER1A dna). chromatin immunoprecipitation assay, mast cell, peripheral blood, PMID 24639354
- GATA2 interacts with MS4A2 (physical association). chromatin immunoprecipitation assay, mast cell, leukemia cell line, PMID 24639354
- GATA2 interacts with MS4A2 (physical association; MS4A2 dna). chromatin immunoprecipitation assay, mast cell, peripheral blood, PMID 24639354
- GATA2 interacts with SLC4A1 (physical association; GATA2 dna, SLC4A1 dna). chromatin immunoprecipitation assay, lymphocyte, chronic myeloid leukemia cell line, PMID 28216155
- GATA2 interacts with SMAD4 (physical association). coimmunoprecipitation, epithelial cell, embryonic kidney cell line, PMID 21988832; affinity chromatography technology, PMID 21988832
- GATA2 interacts with SPI1 (physical association; GATA2 dna, SPI1 dna). chromatin immunoprecipitation assay, lymphocyte, chronic myeloid leukemia cell line, PMID 28216155
- GATA2 physically associates with GATA2 (physical association; GATA2 dna, GATA2 dna). chromatin immunoprecipitation assay, lymphocyte, chronic myeloid leukemia cell line, PMID 28216155
- GATA2 physically interacts with SMAD4 (physical interaction). two hybrid, PMID 20211142; pull down, PMID 20211142; two hybrid, PMID 21988832
- GATA2 physically interacts with SPI1 (physical interaction). anti bait coimmunoprecipitation, PMID 18250304; pull down, PMID 10411939; two hybrid, PMID 10411939; pull down, PMID 18250304; pull down, PMID 10364157
- Phosphorylation of GATA2 by AKT1 (phosphorylation reaction; AKT1 as enzyme, GATA2 as enzyme target). in-gel kinase assay, PMID 15837948
- TAL1 interacts with GATA2 (physical association; GATA2 dna). chromatin immunoprecipitation assay, lymphocyte, chronic myeloid leukemia cell line, PMID 28216155
- TRIM23 interacts with GATA2 (physical association). two hybrid, PMID 25416956
- ZFPM1 interacts with GATA2 (physical association; GATA2 dna). chromatin immunoprecipitation assay, lymphocyte, chronic myeloid leukemia cell line, PMID 28216155